IGFALS: pathway-derived functional interactions
Reactome functional interaction network. Organism: Homo sapiens.

- IGFALS is acted on by [catalysis] CTSG, F2, KLK3, MMP1, MMP2, PAPPA, PAPPA2, PLG.
- IGFALS is functionally linked, without direction, to [same complex, shared input] IGF1, IGF2, IGFBP3, IGFBP5.